VTC2 cycle

Organism: Arabidopsis thaliana
Source: AraCyc PMN 17

Steps:
1. GDP-β-L-galactose + α-D-mannose 1-phosphate => GDP-α-D-mannose + β-L-galactose 1-phosphate (EC 2.7.7.69; RXN4FS-12)
   enzyme: GDP-L-galactose phosphorylase 2, encoded by VTC5 (AT5G55120); evidence: PMID 17877701. Note: Two genes, VTC2 and VTC5, in the Arabidopsis genome encode the GDP-L-galactose phosphorylase enzyme for ascorbate biosynthesis. VTC5 is generally expressed at a 100- to 1000-fold lower level than VTC2. VTC5 knockout mutants retain 80% of the wild-type ascorbate level suggesting VTC2 is the major isozyme. Double mutants of VTC2 VTC5 show growth arrest upon germination indicating that both enzymes are necessary for ascorbate biosynthesis.
   enzyme: GDP-L-galactose:hexose-1-phosphate guanylyltransferase, encoded by VTC2 (AT4G26850); evidence: PMID 17877701. Note: Two genes, VTC2 and VTC5, in the Arabidopsis genome encode the GDP-L-galactose phosphorylase enzyme for ascorbate biosynthesis. VTC5 is generally expressed at a 100- to 1000-fold lower level than VTC2. VTC5 knockout mutants retain 80% of the wild-type ascorbate level suggesting VTC2 is the major isozyme. Double mutants of VTC2 VTC5 show growth arrest upon germination indicating that both enzymes are necessary for ascorbate biosynthesis.
   follows step 2
2. GDP-α-D-mannose => GDP-β-L-galactose (EC 5.1.3.18; RXN-7772)
   no enzyme is linked to this step in the database

Genes (3): VTC5, VTC2, GME

Identifier: PWY4FS-12
Pathway class: Sugar Derivative Degradation
Linked pathways: β-L-galactose 1-phosphate -> L-ascorbate biosynthesis I (plants, L-galactose pathway)
References: PMID 17485667, 17877701, 17950389

Summary:
Supporting evidence for this pathway in Arabidopsis thaliana col: Enzyme(s) that catalyzes one or more of the key reactions in this pathway were predicted in Arabidopsis thaliana col. Summary from MetaCyc: The product of the VTC2 gene (named for Vitamin C defficiency) has been originally classified as GDP-L-galactose phosphorylase. However, the term was misleading for several reasons. First, the enzyme can accept GDP-α-D-glucose just as efficiently as GDP-β-L-galactose. Secondly, multiple sugar 1-phosphates, such as α-D-mannose 1-phosphate, α-D-glucopyranose 1-phosphate, and α-D-galactose 1-phosphate, are actually better guanylyl acceptors than phosphate. Although the name was retained, a much more accurate definition of the enzyme is now provided in the modified Enzyme Commission description of EC 2.7.7.69 [PMID 17485667, 17877701]. When acting on GDP-β-L-galactose, the enzyme's activity leads to formation of β-L-galactose 1-phosphate, which is intermediate in the main L-ascorbate biosynthesis pathway in plants (see L-ascorbate biosynthesis I (plants, L-galactose pathway)). The gualylyltransferase activity allows the enzyme to utilize α-D-glucopyranose 1-phosphate and α-D-mannose 1-phosphate as phosphate sources. L-ascorbate biosynthesis usually starts with GDP-α-D-mannose, which can be produced from D-glucopyranose 6-phosphate in several steps as described in GDP-mannose biosynthesis. However, due to the VTC2 enzyme β-L-galactose 1-phosphate can be formed in different ways using the so called VTC2 cycle and extended VTC2 cycle, bypassing the need for GDP-α-D-mannose production from D-glucopyranose 6-phosphate. The importance of this enzyme is clear since Arabidopsis double mutants of VTC2/VTC5 are seedling lethal (they can be rescued by supplementation with L-galactose; VTC5 is a minor form of the enzyme with similar activity but considerably lower expression) [PMID 17877701]. The VTC2 cycle incorporates two enzymes - EC 2.7.7.69 (VTC2) and EC 5.1.3.18 (GME). GME can restore GDP-β-L-galactose from GDP-α-D-mannose, thus enabling VTC2 to continue to produce β-L-galactose 1-phosphate [PMID 17485667]. See extended VTC2 cycle for a more complex interaction of VTC2 with additional enzymes [PMID 17950389].
